8-Hydroxyquinolines: a review of their metal chelating properties and medicinal applications
8-Hydroxyquinolines: a review of their metal chelating properties and medicinal applications. Veda Prachayasittikul, et al. Drug Des Devel Ther. 2013;7:1157-1178. PMC3793592, F18

The role of CQ as Zn ionophore in controlling blood glucose level via inhibition of FOXO1.Abbreviations: IIS, Insulin/insulin-like growth factor-1 signaling pathway; CQ, clioquinol; FOXO1, forkhead box protein O1; G6Pase, glucose-6-phosphatase; SOD, superoxide dismutase; PEPCK, phosphoenolpyruvate carboxykinase; Pi, phosphorylation.

Possible Homo sapiens genes, matched automatically to the figure's text: SCGB1D4, FOXO1, PCK2
